REL: innate immunity interactions
Curated in InnateDB. Organism: Homo sapiens.

- AES interacts with REL (physical association). two hybrid, PMID 25416956
- ALOX5 interacts with REL (physical association). two hybrid, PMID 25416956
- BCL2A1 interacts with REL (physical association; BCL2A1 dna). unspecified method, PMID 12665576; chromatin immunoprecipitation assays, T cell, T-lymphocyte cell line, PMID 12665576
- BCL2A1 physically interacts with REL (physical interaction; BCL2A1 dna). chromatin immunoprecipitation assays, B cell, B-cell lymphoma cell, PMID 17567982
- BID interacts with REL (physical association). two hybrid, PMID 25416956
- CALM1 physically interacts with REL (physical interaction). coimmunoprecipitation, B cell, Burkitt lymphoma cell line, PMID 12556500
- CSF2 physically interacts with REL (physical interaction; CSF2 dna). electrophoretic mobility supershift assay, T cell, T-lymphocyte cell line, PMID 8934574
- Complex of 3 interactors (physical association). chromatin immunoprecipitation assays, immature myeloid dendritic cell, peripheral blood mononuclear cell, PMID 12820969
- Complex of 3 interactors (physical association). electrophoretic mobility supershift assay, T cell, leukemia cell line, PMID 12218129
- Complex of 3 interactors (physical association; IL2 dna). electrophoretic mobility supershift assay, PMID 7623820
- Complex of 3 interactors (physical association; IL6 dna). electrophoretic mobility supershift assay, PMID 1372388
- Complex of 3 interactors (physical interaction; IGHG4 dna). electrophoretic mobility supershift assay, PMID 11922943
- Complex of 4 interactors (physical association; IL2 dna). electrophoretic mobility supershift assay, T cell, T-lymphocyte cell line, PMID 9417115
- Complex of 4 interactors (physical association; IL8 dna). electrophoretic mobility supershift assay, epithelial cell, cervical cancer cell line, PMID 8413306
- Complex of 5 interactors (physical association; IL8 dna). electrophoretic mobility supershift assay, epithelial cell, cervical cancer cell line, PMID 8413306
- Complex of 5 interactors (physical association; TAP1 dna). electrophoretic mobility supershift assay, epithelial cell, cervical cancer cell line, PMID 8617938
- ELF1 physically interacts with REL (physical interaction). affinity chromatography technology, T cell, T-lymphocyte, PMID 7862168; coimmunoprecipitation, T cell, T-lymphocyte cell line, PMID 7862168; pull down, PMID 9094628; pull down, PMID 7862168
- FCER2 physically interacts with REL (physical interaction; FCER2 dna). electrophoretic mobility supershift assay, B cell, B-lymphoblastoid cell line, PMID 16896156
- IKBKB physically interacts with REL (physical interaction; IKBKB as enzyme, REL as enzyme target). in-gel kinase assay, PMID 16888014
- IL2 physically interacts with REL (physical interaction; IL2 dna). electrophoretic mobility supershift assay, PMID 1508203
- IL23A interacts with REL (physical association; IL23A dna). chromatin immunoprecipitation assays, dendritic cell, bone marrow, PMID 19122653; chromatin immunoprecipitation assay, dendritic cell, peripheral blood, PMID 20876114
- IL2RA physically interacts with REL (physical interaction; IL2RA dna). electrophoretic mobility supershift assay, PMID 1508203
- IL6 interacts with REL (physical association; IL6 dna). chromatin immunoprecipitation assays, dendritic cell, bone marrow, PMID 19122653
- IL8 physically interacts with REL (physical interaction; IL8 dna). electrophoretic mobility supershift assay, fibroblast, kidney cell line, PMID 8413306
- NFATC1 interacts with REL (physical association). anti tag coimmunoprecipitation, B cell, diffuse large B-cell lymphoma cell, PMID 16099873
- NFKB1 physically interacts with REL (physical interaction). coimmunoprecipitation, neuroblast, neuroblastoma cell line, PMID 15818410; two hybrid, PMID 9315679
- NFKBIA physically interacts with REL (physical interaction). coimmunoprecipitation, T cell, peripheral blood mononuclear cell, PMID 8887627; coimmunoprecipitation, T cell, hybridoma cell line, PMID 16226509; anti tag coimmunoprecipitation, kidney cell line, PMID 16888014
- NFKBIA physically interacts with REL (physical interaction). electrophoretic mobility supershift assay, T cell, T-lymphocyte cell line, PMID 8262046; chromatin immunoprecipitation assays, immature myeloid dendritic cell, peripheral blood mononuclear cell, PMID 12820969
- NFKBIB physically interacts with REL (physical interaction). coimmunoprecipitation, T cell, T-lymphocyte cell line, PMID 8887627; coimmunoprecipitation, monocyte, peripheral blood, PMID 9135156; coimmunoprecipitation, T cell, hybridoma cell line, PMID 16226509
- NFKBIE physically interacts with REL (physical interaction; NFKBIE dna). coimmunoprecipitation, T cell, T-lymphocyte cell line, PMID 9135156; anti tag coimmunoprecipitation, kidney cell line, PMID 9315679; pull down, PMID 8415639; pull down, PMID 9315679
- PDE8A physically interacts with REL (physical interaction). anti tag coimmunoprecipitation, kidney cell line, PMID 15596729
- Phosphorylation of REL by TBK1 (phosphorylation; TBK1 as enzyme, REL as enzyme target). in-gel kinase assay, PMID 16888014
- Phosphorylation of REL by MAP3K14 (phosphorylation; REL as enzyme target, MAP3K14 as enzyme). in-gel kinase assay, fibroblast, kidney cell line, PMID 16585559
- Phosphorylation of REL by IKBKE (phosphorylation; IKBKE as enzyme, IKBKE as phospho donor, REL as enzyme target). in-gel kinase assay, PMID 16888014
- REL interacts with ACTN3 (physical association). two hybrid, PMID 25416956
- REL interacts with BCL3 (physical association; BCL3 dna). chromatin immunoprecipitation assay, squamous epithelial cell, head and neck squamous cell carcinoma cell line, PMID 27132513
- REL interacts with BLNK (physical association; BLNK dna). electrophoretic mobility supershift assay, embryonic kidney cell line, PMID 18245482; chromatin immunoprecipitation assays, B cell, non-Hodgkin's lymphoma cell line, PMID 18245482
- REL interacts with CD40LG (physical association; CD40LG dna). chromatin immunoprecipitation assays, B cell, diffuse large B-cell lymphoma cell, PMID 16099873
- REL interacts with CD83 (physical association; CD83 dna). electrophoretic mobility supershift assay, dendritic cell, peripheral blood mononuclear cell, PMID 23339870
- REL interacts with CDKN1A (physical association; CDKN1A dna). chromatin immunoprecipitation assay, squamous epithelial cell, head and neck squamous cell carcinoma cell line, PMID 27132513
- REL interacts with CEBPA (physical association; CEBPA dna). chromatin immunoprecipitation assay, squamous epithelial cell, head and neck squamous cell carcinoma cell line, PMID 27132513
- REL interacts with FOSL1 (physical association; FOSL1 dna). chromatin immunoprecipitation assay, squamous epithelial cell, head and neck squamous cell carcinoma cell line, PMID 27132513
- REL interacts with GADD45A (physical association; GADD45A dna). chromatin immunoprecipitation assay, squamous epithelial cell, head and neck squamous cell carcinoma cell line, PMID 27132513
- REL interacts with HBEGF (physical association; HBEGF dna). chromatin immunoprecipitation assay, squamous epithelial cell, head and neck squamous cell carcinoma cell line, PMID 27132513
- REL interacts with IFNB1 (physical association; IFNB1 dna). affinity chromatography technology, macrophage, peripheral blood mononuclear cell, PMID 15699120; unspecified method, PMID 8035474
- REL interacts with IL12A (physical association; IL12A dna). chromatin immunoprecipitation assays, dendritic cell, bone marrow, PMID 19122653; chromatin immunoprecipitation assay, dendritic cell, peripheral blood, PMID 20876114
- REL interacts with IL12B (physical association; IL12B dna). unspecified method, PMID 9497375; chromatin immunoprecipitation assay, dendritic cell, peripheral blood, PMID 20876114
- REL interacts with IL1B (physical association; IL1B dna). chromatin immunoprecipitation assays, dendritic cell, bone marrow, PMID 19122653
- REL interacts with IL8 (physical association; IL8 dna). chromatin immunoprecipitation assay, granulocyte, PMID 27038042
- REL interacts with IRF4 (physical association). affinity chromatography technology, dendritic cell, PMID 16272311; unspecified method, PMID 16272311; chromatin immunoprecipitation assays, T cell, leukemia cell line, PMID 12218129
- REL interacts with KLK3 (transcriptional regulation; KLK3 dna). chromatin immunoprecipitation assays, epithelial cell, prostate cancer cell line, PMID 17011549
- REL interacts with NFKB2 (physical association). anti tag coimmunoprecipitation, T cell, T-lymphocyte cell line, PMID 17548614; coimmunoprecipitation, T cell, T-lymphocyte cell line, PMID 17548614; coimmunoprecipitation, lymphoma cell line, PMID 16108830; tandem affinity purification, PMID 14743216; affinity chromatography technology, PMID 8413211; affinity chromatography technology, PMID 14743216; affinity chromatography technology, PMID 17962807
- REL interacts with PIK3AP1 (physical association; PIK3AP1 dna). electrophoretic mobility supershift assay, embryonic kidney cell line, PMID 18245482; chromatin immunoprecipitation assays, B cell, non-Hodgkin's lymphoma cell line, PMID 18245482
- REL interacts with RELA (physical association). tandem affinity purification, PMID 14743216; affinity chromatography technology, PMID 8139561; affinity chromatography technology, PMID 14743216; anti bait coimmunoprecipitation, macrophage, spleen, PMID 23195252
- REL interacts with SERPINE1 (physical association; SERPINE1 dna). chromatin immunoprecipitation assay, squamous epithelial cell, head and neck squamous cell carcinoma cell line, PMID 27132513
- REL interacts with TNFSF10 (physical association; TNFSF10 dna). chromatin immunoprecipitation assay, squamous epithelial cell, head and neck squamous cell carcinoma cell line, PMID 27132513
- REL physically interacts with AR (physical interaction; REL as Transcription factor). coimmunoprecipitation, epithelial cell, prostate cancer cell line, PMID 17011549; gst pull down, epithelial cell, prostate cancer cell line, PMID 17011549; pull down, PMID 17011549
- REL physically interacts with CCL5 (physical interaction; CCL5 dna). chromatin immunoprecipitation assays, immature myeloid dendritic cell, peripheral blood mononuclear cell, PMID 12820969
- REL physically interacts with CD40 (physical interaction). coimmunoprecipitation, B cell, B-cell lymphoma cell, PMID 17567982
- REL physically interacts with CD40LG (physical interaction; CD40LG dna). chromatin immunoprecipitation assays, B cell, B-cell lymphoma cell, PMID 17567982
- REL physically interacts with CEBPB (physical interaction). coimmunoprecipitation, PMID 17335903
- REL physically interacts with Erbb2ip (physical interaction). anti tag coimmunoprecipitation, kidney cell line, PMID 17100642
- REL physically interacts with HSPA1A (physical interaction). coimmunoprecipitation, T cell, acute lymphoblastic leukemia cell line, PMID 9250404
- REL physically interacts with IL12A (physical interaction; IL12A dna). chromatin immunoprecipitation assays, immature myeloid dendritic cell, peripheral blood mononuclear cell, PMID 12820969
- REL physically interacts with MAP3K14 (physical interaction). anti tag coimmunoprecipitation, fibroblast, kidney cell line, PMID 16585559
- REL physically interacts with NFKB2 (physical interaction). chromatin immunoprecipitation assays, immature myeloid dendritic cell, peripheral blood mononuclear cell, PMID 12820969
- REL physically interacts with Nfkbib (physical interaction). anti tag coimmunoprecipitation, T cell, T-lymphocyte cell line, PMID 15024091
- REL physically interacts with RELB (physical interaction). coimmunoprecipitation, B cell, Burkitt lymphoma cell line, PMID 12657634
- RELA physically interacts with REL (physical interaction). coimmunoprecipitation, neuroblast, neuroblastoma cell line, PMID 15818410; pull down, PMID 11967310; pull down, PMID 8139561; two hybrid, PMID 11967310
- TNF interacts with REL (physical association; TNF dna). unspecified method, PMID 9211933; chromatin immunoprecipitation assay, macrophage, spleen, PMID 23195252
- TNFSF13B physically interacts with REL (physical interaction; TNFSF13B dna). chromatin immunoprecipitation assays, B cell, B-cell lymphoma cell, PMID 17567982